A KEGG ortholog group

## Functional classification
- KEGG Orthology (KO) > Not Included in Pathway or Brite > Unclassified: genetic information processing > Viral proteins

This ortholog is Drexlerviridae DNA helicase.
KEGG ortholog K26873
